serine--pyruvate transaminase
Rhea reaction RHEA:22852

Enzyme classification: EC 2.6.1.51, serine--pyruvate transaminase
Equation: L-serine + pyruvate = 3-hydroxypyruvate + L-alanine
Left side:
- L-serine [L-serine zwitterion]: CHEBI:33384; formula C3H7NO3, charge 0; SMILES [NH3+][C@@H](CO)C(=O)[O-]
- pyruvate: CHEBI:15361; formula C3H3O3, charge -1; SMILES CC(=O)C(=O)[O-]
Right side:
- 3-hydroxypyruvate: CHEBI:17180; formula C3H3O4, charge -1; SMILES O=C([O-])C(=O)CO
- L-alanine [L-alanine zwitterion]: CHEBI:57972; formula C3H7NO2, charge 0; SMILES C[C@H]([NH3+])C(=O)[O-]
Reaction SMILES (left to right): [NH3+][C@@H](CO)C(=O)[O-].CC(=O)C(=O)[O-]>>O=C([O-])C(=O)CO.C[C@H]([NH3+])C(=O)[O-]
Status: approved, chemically balanced.
Gene Ontology function: GO:0004760 L-serine:pyruvate transaminase activity
Cross-references: KEGG R00585; MetaCyc SERINE--PYRUVATE-AMINOTRANSFERASE-RXN
Specific form of: a 2-oxocarboxylate + L-alanine = an L-alpha-amino acid + pyruvate (RHEA:19953)

Enzymes curated in Swiss-Prot (12 proteins, 12 organisms):
- Aedes aegypti (Yellowfever mosquito) (Culex aegypti): HKT, 3-hydroxykynurenine transaminase (Q0IG34; experimental; PMID:12220660)
- Arabidopsis thaliana (Mouse-ear cress): AGT1, Serine--glyoxylate aminotransferase (Q56YA5; physiological direction left-to-right and right-to-left; experimental; PMID:23098902)
- Drosophila melanogaster (Fruit fly): Agxt, Alanine--glyoxylate aminotransferase (Q9W3Z3; experimental; PMID:12220660)
- Homo sapiens (Human): AGXT, Alanine--glyoxylate aminotransferase (P21549; physiological direction left-to-right; experimental; PMID:10347152)
- Oryctolagus cuniculus (Rabbit): AGXT, Alanine--glyoxylate aminotransferase (P31030; physiological direction left-to-right; experimental; PMID:10347152)
- Rattus norvegicus (Rat): Agxt, Alanine--glyoxylate aminotransferase (P09139; physiological direction left-to-right; experimental; PMID:10347151)
- Thermotoga maritima (strain ATCC 43589 / DSM 3109 / JCM 10099 / NBRC 100826 / MSB8): TM_1400, Serine-pyruvate aminotransferase (Q9X1C0; experimental; PMID:18156253)
- Callithrix jacchus (White-tufted-ear marmoset) (Simia Jacchus): AGXT, Alanine--glyoxylate aminotransferase (P31029; physiological direction left-to-right; by similarity)
- Dictyostelium discoideum (Social amoeba): agxt, Serine--pyruvate aminotransferase (Q54GT6)
- Felis catus (Cat) (Felis silvestris catus): AGXT, Alanine--glyoxylate aminotransferase (P41689; physiological direction left-to-right; by similarity)
- Mus musculus (Mouse): Agxt, Alanine--glyoxylate aminotransferase (O35423; physiological direction left-to-right; by similarity)
- Pongo abelii (Sumatran orangutan) (Pongo pygmaeus abelii): AGXT, Alanine--glyoxylate aminotransferase (Q5RDP0; physiological direction left-to-right; by similarity)

Literature: PMID:23098902, PMID:12220660, PMID:18156253
